EC 1.1.1.150: 21-hydroxysteroid dehydrogenase (NAD(+))

Reaction catalysed:
- pregnan-21-ol + NAD(+) = pregnan-21-al + NADH + H(+)
Comments:
- Acts on a number of 21-hydroxycorticosteroids.
Class: Oxidoreductases (EC 1.-.-.-) > Acting on the CH-OH group of donors (EC 1.1.-.-) > With NAD(+) or NADP(+) as acceptor (EC 1.1.1.-)
Rhea reactions: pregnan-21-ol + NAD(+) = pregnan-21-al + NADH + H(+) (RHEA:11448)
